A drug group

Class:
  Cardiovascular agent
  DG01456  Adrenergic receptor agonist
  DG01455  beta-Adrenergic receptor agonist
  DG01452  beta2-Adrenergic receptor agonist
  DG01466  Adrenergic receptor antagonist
  DG01464  beta-Adrenergic receptor antagonist
  DG01461  beta1-Adrenergic receptor antagonist

The drug group described above: Levalbuterol
KEGG drug group DG01235
Also called: Levosalbutamol

Members:
  D08124  Levosalbutamol (INN)
  D02281  Levalbuterol hydrochloride (USP)  <US>
  D04701  Levalbuterol sulfate (USAN)
  D04703  Levalbuterol tartrate (USAN)  <US>
